One subsystem of OptFlux repository model iCyn731, a genome-scale metabolic model of an organism that the file does not name: 3 reactions and 2 genes.
The model file names no subsystems; reactions are grouped by the subsystem or pathway that their identifiers have in BiGG, VMH, KEGG or MetaCyc, so a group may be only a fragment of its pathway.

1. beta-D-Galactosyl-1,4-beta-D-glucosylceramide galactohydrolase, EC 3.2.1.23
   H2O + LacCer -> beta D-Galactose + Glucocerebroside  (cytosol)
   Genes: Cyan7425_2021

2. beta-D-Galactosyl-1,4-beta-D-glucosylceramide galactohydrolase, EC 3.2.1.23
   H2O + LacCer -> Galactose + Glucocerebroside  (cytosol)
   Genes: Cyan7425_2021

3. Sulfatide sulfohydrolase, EC 3.1.6.1
   H2O + Sulfatide -> H+ + Sulfate + Cerebroside  (cytosol)
   Genes: Cyan7425_2475

Genes: Cyan7425_2021, Cyan7425_2475

Subsystem: Sphingolipid metabolism